VPS35
Type: protein
Organism: Homo sapiens
Identifier: Q96QK1
Protein name: Vacuolar protein sorting-associated protein 35

Curated causal relations that act on it:
- PTCHD1 (Patched domain-containing protein 1) up-regulates the quantity of VPS35 by binding.
  Evidence (PMID 29118110; Mus musculus, brain): Using Western blotting, we validated our MS approach confirming the binding of Dgl4 (also known as PSD95) and VPS35 to the recombinant Ptchd1 C terminus. Endogenous DLG4 and VPS35 from membrane and soluble mouse brain fractions were recovered specifically on the GST fusion proteins containing the cytoplasmic but not the extracellular, negative control sequences of Ptchd1 (Fig. 5E). Binding of DLG4 was dependent on the PDZ-binding motif in Ptchd1, whereas VPS35 binding was not (Fig. 5E). These results demonstrate a biochemical interaction of Ptchd1 with postsynaptic trafficking proteins in the mouse brain. Together, these data suggest that loss of Ptchd1 results in severe alterations in synaptic function in the dentate gyrus